JAK1-TYK2 heterodimer signaling pathway
New Insights into Immunotherapy Strategies for Treating Autoimmune Diabetes. Miriam Cabello-Olmo, et al. Int J Mol Sci. 2019 Oct;20(19):4789. PMC6801436, Figure 2

Automatic matches of the figure's words to Homo sapiens gene names (unchecked): IFNG, JAK1, JAK2, TYK2, STAT1, STAT2
